# Acrylamide
KEGG compound C01659
Also called: 2-Propenamide

[Properties]
Formula: C3H5NO
Exact mass: 71.0371
Mol weight: 71.08

[Reactions]
Acrylamide <=> Acrylonitrile + H2O (R05379, EC 4.2.1.84)
Acrylic acid + Ammonia <=> Acrylamide + H2O (R05551, EC 3.5.1.4)

[Pathways]
Styrene degradation (map00643)
Microbial metabolism in diverse environments (map01120)

[Cross-references]
CAS: 79-06-1
PubChem: 4808
ChEBI: 28619
PDB-CCD: 1HC[PDBj]
J-GLOBAL: J2.408B
